ModelSEED biochemistry: compounds

(S,S)-2,2'-diamino-4,4'-sulfanediyldibutyric acid (cpd32731): formula C8H16N2O4S, charge 0, mass 236.285; SMILES [NH3+][C@@H](CCSCC[C@H]([NH3+])C(=O)[O-])C(=O)[O-]; InChIKey MBEPFGPQVBIIES-WDSKDSINSA-N; synonyms (2S,2'S)-4,4'-sulfanediylbis(2-azaniumylbutanoate); L-homolanthionine; L-homolanthionine zwitterion; homolanthionine; homolanthionine dizwitterion; MetaCyc CPD66-96; ChEBI 178194; reaction: 2 Homocysteine <=> H+ + H2S + (S,S)-2,2'-diamino-4,4'-sulfanediyldibutyric acid (rxn42639)
6-deoxy-beta-L-talose (cpd32733): formula C6H12O5, charge 0, mass 164.158; SMILES C[C@@H]1O[C@H](O)[C@H](O)[C@H](O)[C@@H]1O; InChIKey SHZGCJCMOBCMKK-BSQWINAVSA-N; synonyms beta-L-pneumose; MetaCyc CPD-15609
(2Z,3Z)-deca-2,3-dienoyl-N-acetylcysteamine (cpd32734): formula C14H23NO2S, charge 0, mass 269.401; SMILES CCCCCCC=C=CC(=O)N(CCS)C(C)=O; InChIKey OMCROYZNXNBCBC-UHFFFAOYSA-N; MetaCyc CPD-20047; reaction: (2Z,3Z)-deca-2,3-dienoyl-N-acetylcysteamine <=> 2,3-decadienoyl-N-acetylcysteamine (rxn44985)
4-imino-demethoxy-coenzyme Q (cpd32737): formula C38H57NO2, charge 0, mass 559.874; SMILES COC1=CC(=O)C(C)=C(C/C=C(\C)CC/C=C(\C)CC/C=C(\C)CC/C=C(\C)CC/C=C(\C)CCC=C(C)C)C1=N; InChIKey FPUKDEHNDKJJGS-PQADOXGHSA-N; synonyms 4-imino-demethoxy-ubiquinone; MetaCyc CPD-15215
29-hydroxy-triacontanoyl-lipid A (cpd32739): formula C106H200N2O25P2, charge -4, mass 1964.692; SMILES CCCCCCCCCCCCCCC[C@@H](O)CC(=O)N[C@H]1[C@@H](OP(=O)([O-])[O-])O[C@H](CO[C@@H]2O[C@H](CO)[C@@H](OP(=O)([O-])[O-])[C@H](OC(=O)C[C@H](O)CCCCCCCCCCC)[C@H]2NC(=O)C[C@@H](CCCCCCCCCCCCCCC)OC(=O)CCCCCCCCCCCCCCCCCCCCCCCCCCC[C@@H](C)O)[C@@H](O)[C@@H]1OC(=O)C[C@H](O)CCCCCCCCCCC; InChIKey RTKYFJGQTJHRKQ-FFVKDVAKSA-J; synonyms Sinorhizobium meliloti lipid A structure B'; MetaCyc CPD-18270
(2S,4S,6S,8S,10S,12S,14S)-2,4,6,8,10,12,14-heptamethyl-melissate (cpd32740): formula C37H73O2, charge -1, mass 549.982; SMILES CCCCCCCCCCCCCCCC[C@H](C)C[C@H](C)C[C@H](C)C[C@H](C)C[C@H](C)C[C@H](C)C[C@H](C)C(=O)[O-]; InChIKey UAJVWJCTKBKSGZ-QJCLFNHPSA-M; synonyms (2S,4S,6S,8S,10S,12S,14S)-2,4,6,8,10,12,14-heptamethyltriacontanoate; C-37 phthioceranic acid; C37-phthioceranate; MetaCyc CPD-18585
L-leucyl-glycine (cpd32743): formula C8H16N2O3, charge 0, mass 188.226; SMILES CC(C)C[C@H]([NH3+])C(=O)NCC(=O)[O-]; InChIKey LESXFEZIFXFIQR-LURJTMIESA-N; synonyms Leu-Gly; MetaCyc CPD0-2555
ravidomycin M (cpd32745): formula C30H34NO9, charge 1, mass 552.6; SMILES COc1cc2c(oc(=O)c3cc(C)cc(OC)c32)c2c([C@@H]3O[C@@H](C)[C@H](OC(C)=O)[C@H]([NH+](C)C)[C@H]3O)ccc(O)c12; InChIKey URNOCPJOYPLGCF-ACWSPIGKSA-O; MetaCyc CPD-18162
(NH4)2HPO4 (cpd32746): synonyms diammonium hydrogen phosphate; diammonium phosphate; MetaCyc CPD0-2503
4-deoxy-beta-D-delta4-GlcAp-(1->3)-D-GlcNAc6S (cpd32748): formula C14H19NO14S, charge -2, mass 457.362; SMILES CC(=O)N[C@H]1C(O)O[C@H](COS(=O)(=O)[O-])[C@@H](O)[C@@H]1O[C@@H]1OC(C(=O)[O-])=C[C@H](O)[C@H]1O; InChIKey BUJZTFINDCQRGP-ZDLRKIOHSA-L; synonyms 4-deoxy-beta-D-gluc-4-enuronosyl-(1,3)-N-acetyl--D-glucosamine 6-sulfate; MetaCyc CPD-17757; reaction: H2O + 4-deoxy-beta-D-delta4-GlcAp-(1->3)-D-GlcNAc6S <=> 5-Dehydro-4-deoxy-D-glucuronate + N-Acetyl-D-glucosamine 6-sulfate (rxn45481)
cyclo(L-phenylalanyl-L-tyrosyl) (cpd32750): formula C18H18N2O3, charge 0, mass 310.352; SMILES O=C1N[C@@H](Cc2ccc(O)cc2)C(=O)N[C@H]1Cc1ccccc1; InChIKey GRWVBLRIPRGGPD-HOTGVXAUSA-N; synonyms cyclo(L-tyrosyl-L-phenylalanyl); MetaCyc CPD-17416; reaction: H+ + Charged-PHE-tRNAs + Charged-TYR-tRNAs <=> PHE-tRNAs + TYR-tRNAs + cyclo(L-phenylalanyl-L-tyrosyl) (rxn40515)
S-(4-hydroxy-3-methylbutan-2-yl)-L-cysteinylglycine (cpd32751): formula C10H20N2O4S, charge 0, mass 264.339; SMILES CC(CO)C(C)SC[C@H]([NH3+])C(=O)NCC(=O)[O-]; InChIKey NMSGEQVJPQIRJT-RRQHEKLDSA-N; MetaCyc CPD-21131; reaction: H2O + S-(4-hydroxy-3-methylbutan-2-yl)-L-cysteinylglycine <=> Glycine + S-(4-hydroxy-3-methylbutan-2-yl)-L-cysteine (rxn45574)
isorhamnetin 3-O-(3",6"-O-di-p-coumaroyl)-glucoside (cpd32752): formula C40H33O16, charge -1, mass 770.699; SMILES COc1cc(-c2oc3cc([O-])cc(O)c3c(=O)c2O[C@@H]2O[C@H](COC(=O)/C=C/c3ccc(O)cc3)[C@@H](O)[C@H](OC(=O)/C=C/c3ccc(O)cc3)[C@H]2O)ccc1O; InChIKey CQKFGYQBBQNDQG-NKXGADSASA-M; synonyms isorhamnetin 3-O-(3",6"-O-di-4-coumaroyl)-glucoside; MetaCyc CPD-14987; reaction: 4-Coumaroyl-CoA + isorhamnetin 3-O-(6"-O-p-coumaroyl)-glucoside <=> CoA + isorhamnetin 3-O-(3",6"-O-di-p-coumaroyl)-glucoside (rxn46542)
3-methylinosine (cpd32753): formula C11H14N4O5, charge 0, mass 282.255; SMILES Cn1cnc(=O)c2ncn([C@@H]3O[C@H](CO)[C@@H](O)[C@H]3O)c21; InChIKey JFUBQXBPIDZBSH-IOSLPCCCSA-N; MetaCyc CPD-19521
hispidol-4'-O-beta-D-glucoside (cpd32754): formula C21H20O9, charge 0, mass 416.384; SMILES O=C1/C(=C/c2ccc(O[C@@H]3O[C@H](CO)[C@@H](O)[C@H](O)[C@H]3O)cc2)Oc2cc(O)ccc21; InChIKey TZOWYMKOGOEJDC-MTUHIDJDSA-N; MetaCyc CPD-17481; reaction: 6-hydroxy-2-[(4-glucosyl-hydroxyphenyl)methyl]-1-benzofuran-3-one => H2O + hispidol-4'-O-beta-D-glucoside (rxn47585)
5-methyl-1H-benzimidazole (cpd32757): formula C8H8N2, charge 0, mass 132.165; SMILES Cc1ccc2[nH]cnc2c1; InChIKey RWXZXCZBMQPOBF-UHFFFAOYSA-N; synonyms 5-methylbenzimidazole; MetaCyc CPD-18320; reaction: Nicotinate ribonucleotide + 5-methyl-1H-benzimidazole <=> H+ + Niacin + 5-methylbenzimidazole ribotide phosphate (rxn46713)
3-hydroxy-4-methoxymandelate (cpd32758): formula C9H9O5, charge -1, mass 197.167; SMILES COc1ccc(C(O)C(=O)[O-])cc1O; InChIKey PXMUSCHKJYFZFD-UHFFFAOYSA-M; MetaCyc CPD-17658
2-hydroxy-6-methoxy-hexa-2,4-dienoate (cpd32759): formula C7H7O5, charge -1, mass 171.129; SMILES COC(=O)/C=C/C=C(\O)C(=O)[O-]; InChIKey OIBKZDZZNMNCAY-HZDAAVBUSA-M; MetaCyc CPD-19410; reaction: H+ + 2-hydroxy-3-carboxy-6-methoxy-hexa-2,4-dienoate => CO2 + 2-hydroxy-6-methoxy-hexa-2,4-dienoate (rxn45714)
(1-aminobutyl)phosphonate (cpd32760): formula C4H11NO3P, charge -1, mass 153.117; SMILES CCCC([NH3+])P(=O)([O-])[O-]; InChIKey UAEPDDGDPAPPHZ-UHFFFAOYSA-M; synonyms (1-aminobutyl)phosphonic acid; MetaCyc CPD-19550
2,6,10,14-tetramethylpentadecane (cpd32762): formula C19H40, charge 0, mass 268.525; SMILES CC(C)CCCC(C)CCCC(C)CCCC(C)C; InChIKey XOJVVFBFDXDTEG-UHFFFAOYSA-N; synonyms norphytane; pristane; MetaCyc CPD-15252
5,10-methylene-tetrahydromethanopterin (iminium form) (cpd32763): formula C31H43N6O16P, charge -2, mass 786.685; SMILES C=[N+]1c2c(nc(N)[nH]c2=O)NC(C)C1[C@@H](C)Nc1ccc(C[C@H](O)[C@H](O)[C@H](O)CO[C@H]2O[C@H](COP(=O)([O-])O[C@@H](CCC(=O)[O-])C(=O)[O-])[C@@H](O)[C@H]2O)cc1; InChIKey LPIWYGCHPICAME-DQEUQOBYSA-L; MetaCyc CPD-16960; reaction: NADP + 5,10-methylene-tetrahydromethanopterin (iminium form) <=> NADPH + H+ + 5,10-Methenyltetrahydromethanopterin (rxn43827)
(5Z,11Z,14Z)-(8S,9S,10R)-10-hydroxy-8,9-epoxyicosa-5,11,14-trienoate (cpd32764): formula C20H31O4, charge -1, mass 335.462; SMILES CCCCC/C=C\C/C=C\[C@@H](O)[C@@H]1O[C@H]1C/C=C\CCCC(=O)[O-]; InChIKey WWOUHSVXNYZFBQ-OANGEUSWSA-M; MetaCyc CPD-15859; reaction: 8(S)-HPETE => (5Z,11Z,14Z)-(8S,9S,10R)-10-hydroxy-8,9-epoxyicosa-5,11,14-trienoate (rxn41962)
(1S)-1-(3-hydroxy-4-methoxybenzyl)-6-methoxy-2,2-dimethyl-1,2,3,4-tetrahydroisoquinolin-7-ol (cpd32766): formula C20H26NO4, charge 1, mass 344.43; SMILES COc1ccc(C[C@H]2c3cc(O)c(OC)cc3CC[N+]2(C)C)cc1O; InChIKey ABSDACFLIMOXJY-INIZCTEOSA-O; synonyms (+)-Tembetarine; (S)-tembetarine; (S)-(+)-tembetarine; Tembetarine; MetaCyc CPD-19771; ChEBI 134199; reaction: S-Adenosyl-L-methionine + (+)-Reticuline <=> S-Adenosyl-homocysteine + H+ + (1S)-1-(3-hydroxy-4-methoxybenzyl)-6-methoxy-2,2-dimethyl-1,2,3,4-tetrahydroisoquinolin-7-ol (rxn45957)
1,3,3-trimethyl-1,3-propanediol (cpd32767): formula C6H14O2, charge 0, mass 118.175; SMILES CC(O)CC(C)(C)O; InChIKey SVTBMSDMJJWYQN-UHFFFAOYSA-N; synonyms 1,3-dimethyl-3-hydroxybutanol; 2-methyl-2,4-pentanediol; 2-methylpentane-2,4-diol; MetaCyc CPD-21424
beta-L-4-epi-vancosamine (cpd32769): formula C7H16NO3, charge 1, mass 162.208; SMILES C[C@@H]1O[C@@H](O)C[C@](C)([NH3+])[C@H]1O; InChIKey OIJZDPGKNVKVBL-VZFHVOOUSA-O; MetaCyc CPD-15747
3-farnesylindole (cpd32770): formula C23H33N, charge 0, mass 323.52; SMILES CC(C)=CCC/C(C)=C/CC/C(C)=C/CC1CNc2ccccc21; InChIKey ZZFPPZXXZGMWBZ-NKFKFSAASA-N; MetaCyc CPD-16967
pseudolaric acid B (cpd32774): formula C23H27O8, charge -1, mass 431.461; SMILES COC(=O)C1=CC[C@@]23CC[C@@H]([C@@](C)(/C=C/C=C(\C)C(=O)[O-])OC2=O)[C@@]3(OC(C)=O)CC1; InChIKey VDGOFNMYZYBUDT-RURGPPGVSA-M; MetaCyc CPD-20246
7,3',4',5'-tetramethylmyricetin (cpd32775): formula C19H17O8, charge -1, mass 374.346; SMILES COc1cc(O)c2c(=O)c([O-])c(-c3cc(OC)c(OC)c(OC)c3)oc2c1; InChIKey XNIAWIUYUMBOBR-UHFFFAOYSA-M; synonyms myricetin 7,3',4',5'-tetramethyl ether; MetaCyc CPD-14937; reaction: S-Adenosyl-L-methionine + 3',4',5'-trimethylmyricetin <=> S-Adenosyl-homocysteine + H+ + 7,3',4',5'-tetramethylmyricetin (rxn44176)
L-valyl-L-isoleucine (cpd32776): formula C11H22N2O3, charge 0, mass 230.306; SMILES CC[C@H](C)[C@H](NC(=O)[C@@H]([NH3+])C(C)C)C(=O)[O-]; InChIKey PNVLWFYAPWAQMU-CIUDSAMLSA-N; synonyms Val-Ile; MetaCyc CPD-20390
4,9-dimethyldodeca-2,4,6,8,10-pentaen-diol (cpd32779): formula C14H20O2, charge 0, mass 220.311; SMILES CC(/C=C/CO)=C\C=C\C=C(C)\C=C\CO; InChIKey VDPMPASLASNGIB-PSAUJTBTSA-N; synonyms rosafluene; rosafluine; MetaCyc CPD-21246
4,6-pyruvoyl-beta-D-galactosyl-(1->4)-beta-D-glucoronosyl-(1->3)-beta-D-galactosyl-(1->4)-beta-L-fucosyl-(1->4)-3-O-acetyl-alpha-L-fucosyl-(1->3)-beta-D-glucose (cpd32780): formula C43H64O34, charge -2, mass 1082.921; SMILES CC(=O)O[C@H]1[C@@H](O[C@H]2[C@H](O)[C@H](O[C@H]3[C@@H](OC(C)=O)[C@H](O)[C@H](O[C@@H]4[C@@H](O)[C@H](O)O[C@H](CO)[C@H]4O)O[C@H]3C)O[C@@H](C)[C@H]2O)O[C@H](CO)[C@H](O)[C@@H]1O[C@@H]1O[C@H](C(=O)[O-])[C@@H](O[C@H]2O[C@@H]3CO[C@@](C)(C(=O)[O-])O[C@@H]3[C@H](O)[C@H]2O)[C@H](O)[C@H]1O; InChIKey OUPARBBCHBHSIL-OBXBUJCHSA-L; synonyms 4,6-pyruvoyl-alpha-D-galactosyl-(1->4)-beta-D-glucoronosyl-(1->3)-2-O-acetyl-alpha-D-galactosyl-(1->4)-alpha-L-fucosyl-(1->4)-3-O-acetyl-alpha-L-fucosyl-(1->3)-beta-D-glucose; colanic acid (E. coli K12) repeat unit; colanic acid repeating unit; MetaCyc CPD-21522
VD846 (cpd32782): formula C6H4N2O2S2, charge 0, mass 200.23; SMILES O=CNc1c2sscc-2[nH]c1=O; InChIKey GXEYRDFCNZTIHI-UHFFFAOYSA-N; MetaCyc CPD-17941
(11Z,17Z)-14R-hydroxy-eicosa-11,17-dienoate (cpd32783): formula C20H35O3, charge -1, mass 323.495; SMILES CC/C=C\CCC(O)C/C=C\CCCCCCCCCC(=O)[O-]; InChIKey GWEIHUNYMRRZJJ-MOAWTDCJSA-M; synonyms (11Z,17Z)-14R-hydroxy-icosa-11,17-dienoate; MetaCyc CPD-17398
desulfo-A47934 (cpd32785): formula C58H43Cl3N7O18, charge -1, mass 1233.381; SMILES N[C@@H]1C(=O)N[C@@H]2Cc3ccc(c(Cl)c3)Oc3cc4cc(c3O)Oc3ccc(cc3Cl)[C@@H](O)[C@@H]3NC(=O)[C@H](NC(=O)[C@@H]4NC(=O)[C@@H](NC2=O)c2cc(O)cc(c2)Oc2cc1ccc2O)c1cc(Cl)c(O)c(c1)-c1c(O)cc(O)cc1C(C(=O)[O-])NC3=O; InChIKey KJTFTWQSEBLIPM-HKSKXXLXSA-M; MetaCyc CPD-15751; reaction: Adenosine 3-5-bisphosphate + A47934 => 3-phosphoadenylylsulfate + desulfo-A47934 (rxn43143)
(3'S,5'R,6'R)-3'-acetoxy-5,6-epoxy-3,5'-dihydroxy-6',7'-didehydro-5,6,7,8,5',6'-hexahydro-beta,beta-caroten-8-one (cpd32787): formula C42H58O6, charge 0, mass 658.917; SMILES CC(=O)O[C@H]1CC(C)(C)C(=C=C/C(C)=C/C=C/C(C)=C/C=C/C=C(C)/C=C/C=C(\C)C(=O)C[C@@]23O[C@]2(C)C[C@@H](O)CC3(C)C)[C@](C)(O)C1; InChIKey SJWWTRQNNRNTPU-ABBNZJFMSA-N; synonyms fucoxanthin; MetaCyc CPD-20679; reaction: Acetyl-CoA + 8-oxo-trans-neoxanthin <=> CoA + (3'S,5'R,6'R)-3'-acetoxy-5,6-epoxy-3,5'-dihydroxy-6',7'-didehydro-5,6,7,8,5',6'-hexahydro-beta,beta-caroten-8-one (rxn41324)
4,5-diamino-1,2,4a,4b,7,8,8a,8b-octahydro-1,3,6,8-tetraazabiphenylene-2,7-dione (cpd32791): formula C8H10N6O2, charge 0, mass 222.206; SMILES N=C1NC(=O)NC2C1C1NC(=O)N=C(N)C12; InChIKey WVVCOOSVQMWLPA-UHFFFAOYSA-N; synonyms cyclobutane cytosine dimer; cytosine dimer; MetaCyc CPD-20485; reaction: 2 H2O + DNA-deoxycytidine-dimer <=> 2 DNA-containing-a-Apyrimidinic-Sites + 4,5-diamino-1,2,4a,4b,7,8,8a,8b-octahydro-1,3,6,8-tetraazabiphenylene-2,7-dione (rxn41863)